Combined Use of Genome-Wide Association Data and Correlation Networks Unravels Key Regulators of Primary Metabolism in Arabidopsis thaliana
Combined Use of Genome-Wide Association Data and Correlation Networks Unravels Key Regulators of Primary Metabolism in Arabidopsis thaliana. Si Wu, et al. PLoS Genet. 2016 Oct;12(10):e1006363. PMC5070769, F8

(a) Illustrated candidate genes and related discovery approaches in tyrosine synthesis and utilization pathway. (b) Illustrated candidate genes and related discovery approaches in β-alanine metabolism. TyrDC: tyrosine decarboxylase; TAT: tyrosine aminotransferase; HGO: homogentisate 1,2-dioxygenase; SPMS: spermine synthase.
